Organism: Homo sapiens

Ligands in cell-cell communication lists:
1. IGFL3 (Insulin growth factor-like family member 3): listed by Baccin 2019 (via LIANA), CellChatDB (via LIANA), CellChatDB v2, CellPhoneDB (via LIANA), CellPhoneDB v5, CellTalkDB, Cellinker (via LIANA), ConnectomeDB2025, LIANA consensus, LRdb, NicheNet v2, OmniPath ligrecextra, Ramilowski 2015, connectomeDB2020, iTALK; IGF signalling; secreted signaling; Signaling by Insulin-like growth factor; ligand-receptor; secreted ligand; literature supported; growth factor; PMID 21454693
2. IGFL1 (Insulin growth factor-like family member 1): listed by CellPhoneDB (via LIANA), CellPhoneDB v5, CellTalkDB, ConnectomeDB2025, LIANA consensus, LRdb, NicheNet v2, OmniPath ligrecextra, Ramilowski 2015, connectomeDB2020, iTALK; Signaling by Insulin-like growth factor; ligand-receptor; secreted ligand; literature supported; growth factor; PMID 21454693
3. IGFL2 (Insulin growth factor-like family member 2): listed by CellPhoneDB (via LIANA), CellPhoneDB v5, CellTalkDB, LIANA consensus, LRdb, NicheNet v2, OmniPath ligrecextra, Ramilowski 2015, connectomeDB2020, iTALK; Signaling by Insulin-like growth factor; ligand-receptor; secreted ligand; literature supported; growth factor; PMID 21454693
4. FCGRT (IgG receptor FcRn large subunit p51): listed by Cellinker (via LIANA)

Receptor: IGFLR1
Protein name: IGF-like family receptor 1